Reaction: Reduced glutathione + Enzyme-Spermidine complex <-> Enzyme-Glutathione-Spermidine complex (SABIO-RK)

Trypanosoma brucei: trypanothione synthase (EC 6.3.1.9), tryS (Q8IEX1). Source: Dissecting the catalytic mechanism of Trypanosoma brucei trypanothione synthetase by kinetic analysis and computational modeling (PMID 23814051).
  Reduced glutathione + Enzyme-Spermidine complex => Enzyme-Glutathione-Spermidine complex